Relations of Homo sapiens CASP6 in PhosphoSitePlus, through Pathway Commons

CASP6 has its phosphorylation controlled by NUAK1 [PMID 15273717, 22433863, 22483120].